Pathways and mechanisms underlying the enhancement of endothelial dysfunction in aged mice subjected to sepsis
Endothelial dysfunction is a potential contributor to multiple organ failure and mortality in aged mice subjected to septic shock: preclinical studies in a murine model of cecal ligation and puncture. Ciro Coletta, et al. Crit Care. 2014;18(5):511. PMC4177582, Figure 7

Potential pathways and mechanisms underlying the enhancement of endothelial dysfunction in aged mice subjected to sepsis. In aged blood vessels, septic shock induces an overwhelming degree of oxidative damage, leading to a marked degree of endothelial dysfunction, which, in turn, contributes to the MODS and mortality of sepsis. We hypothesize that part of the process involves the fact that in aged endothelial cell, oxidative stress is unable to induce an appropriate activation of the Nrf2/ARE pathway. Please see for additional details. ARE, antioxidant response element; BH4, tetrahydrobiopterin, a co-factor of eNOS; eNOS, endothelial isoform of NO synthase; iCa2+, intracellular calcium concentration; Keap1, Kelch-like erythroid cell-derived protein with CNC homology (ECH)-associated protein 1; MODS, multiple organ dysfunction syndrome; NO, nitric oxide; Nrf2, nuclear factor erythroid 2 (NF-E2)-related factor 2; PARP, poly(ADP-ribose) polymerase.

Possible Homo sapiens genes, matched automatically to the figure's text: PARP1, NOS3, PARP16, PARP3, TNKS2, PARP4, PARP14, TNKS, PARP6, KEAP1, PARP2, TIPARP, PARP8, PARP9, PARP11, PARP12, PARP15, PARP10
